Organism: Xanthomonas euvesicatoria pv. vesicatoria (strain 85-10) (Xanthomonas campestris pv. vesicatoria)

Sub-pathway: D-glyceraldehyde 3-phosphate and pyruvate from D-galactonate
Step 1 of 3: D-galactonate dehydratase, gene dgoD (XCV1796), UniProt Q3BUN6, EC 4.2.1.6
  D-galactonate = 2-dehydro-3-deoxy-D-galactonate + H2O [RHEA:18649]
  Cofactors: Mg(2+)
  Evidence for the pathway: by sequence model

Pathway: D-galactonate degradation (carbohydrate acid metabolism) in Xanthomonas euvesicatoria pv. vesicatoria (strain 85-10) (Xanthomonas campestris pv. vesicatoria).
